Reaction: Lys-Lys-Arg-Asn-Arg-Thr-Leu-Ser-phosphate-Val (MNXM168254) + ADP (MNXM40333) = Lys-Lys-Arg-Asn-Arg-Thr-Leu-Ser-Val (MNXM168256) + ATP (MNXM3)
Not balanced or not checked.
Compounds:
- Lys-Lys-Arg-Asn-Arg-Thr-Leu-Ser-phosphate-Val (MNXM168254; sabiorkM:29321)
- ADP (MNXM40333; chebi:456216), C10H12N5O10P2, charge -3, SMILES NC1=NC=NC2=C1N=CN2[C@@H]1O[C@H](COP(=O)([O-])OP(=O)([O-])[O-])[C@@H](O)[C@H]1O
- Lys-Lys-Arg-Asn-Arg-Thr-Leu-Ser-Val (MNXM168256; sabiorkM:29322)
- ATP (MNXM3; chebi:30616), C10H12N5O13P3, charge -4, SMILES NC1=NC=NC2=C1N=CN2[C@@H]1O[C@H](COP(=O)([O-])OP(=O)([O-])OP(=O)([O-])[O-])[C@@H](O)[C@H]1O

The same reaction in each source database:
- SABIO-RK: ATP + Lys-Lys-Arg-Asn-Arg-Thr-Leu-Ser-Val = ADP + Lys-Lys-Arg-Asn-Arg-Thr-Leu-Ser-phosphate-Val

Names: non-specific serine/threonine protein kinase
EC numbers: 2.7.11.1 (non-specific serine/threonine protein kinase)
Source identifiers: SABIO-RK 13754
MetaNetX MNXR132305
